Relations of Homo sapiens PHYHIP in Comparative Toxicogenomics Database, through Pathway Commons
Gene-to-gene relations here were derived automatically, often by joining two papers through a shared chemical. They need not mean that one gene acts on the other.

PHYHIP has its expression controlled by NOG [PMID 27188386].
PHYHIP is affected by (+)-catechin [PMID 24763279]; BKM120 [PMID 36139627]; N-methyl-4-phenylpyridinium [PMID 24810058]; aflatoxin B1 [PMID 27153756]; all-trans-retinoic acid [PMID 15498508, 23724009]; benzo[a]pyrene [PMID 27901495, 32234424]; copper(II) chloride [PMID 17211630]; copper(II) sulfate [PMID 19549813]; dorsomorphin [PMID 27188386]; ethylparaben [PMID 37690743]; lead(0) [PMID 28903495]; mono(2-ethylhexyl) phthalate [PMID 36695872]; nickel atom [PMID 25583101]; niclosamide [PMID 36318118]; phenylmercury acetate [PMID 27188386]; silicon dioxide [PMID 25351596]; sotorasib [PMID 36139627]; sulforaphane [PMID 31838189]; tamibarotene [PMID 15498508]; testosterone [PMID 33359661]; trametinib [PMID 36139627].